Organism: Xanthomonas oryzae pv. oryzae (strain KACC10331 / KXO85)

Sub-pathway: lipid IV(A) from (3R)-3-hydroxytetradecanoyl-[acyl-carrier-protein] and UDP-N-acetyl-alpha-D-glucosamine
Step 1 of 6: Acyl-[acyl-carrier-protein]--UDP-N-acetylglucosamine O-acyltransferase, gene lpxA (XOO1965), UniProt Q5H1F2, EC 2.3.1.129
  a (3R)-hydroxyacyl-[ACP] + UDP-N-acetyl-alpha-D-glucosamine = a UDP-3-O-[(3R)-3-hydroxyacyl]-N-acetyl-alpha-D-glucosamine + holo-[ACP] [RHEA:67812]
  Location: Cytoplasm
  Function: Involved in the biosynthesis of lipid A, a phosphorylated glycolipid that anchors the lipopolysaccharide to the outer membrane of the cell.
  Evidence for the pathway: by sequence model
Step 2 of 6: UDP-3-O-acyl-N-acetylglucosamine deacetylase, gene lpxC (XOO3821), UniProt Q5GW46, EC 3.5.1.108
  a UDP-3-O-[(3R)-3-hydroxyacyl]-N-acetyl-alpha-D-glucosamine + H2O = a UDP-3-O-[(3R)-3-hydroxyacyl]-alpha-D-glucosamine + acetate [RHEA:67816]
  Cofactors: Zn(2+)
  Evidence for the pathway: by sequence model
Step 4 of 6: UDP-2,3-diacylglucosamine hydrolase, gene lpxH (XOO3672), UniProt Q5GWJ5, EC 3.6.1.54
  UDP-2-N,3-O-bis[(3R)-3-hydroxytetradecanoyl]-alpha-D-glucosamine + H2O = 2-N,3-O-bis[(3R)-3-hydroxytetradecanoyl]-alpha-D-glucosaminyl 1-phosphate + UMP + 2 H(+) [RHEA:25213]
  Cofactors: Mn(2+)
  Location: Cell inner membrane; Peripheral membrane protein; Cytoplasmic side
  Function: Hydrolyzes the pyrophosphate bond of UDP-2,3-diacylglucosamine to yield 2,3-diacylglucosamine 1-phosphate (lipid X) and UMP by catalyzing the attack of water at the alpha-P atom. Involved in the biosynthesis of lipid A, a phosphorylated glycolipid that anchors the lipopolysaccharide to the outer membrane of the cell.
  Evidence for the pathway: by sequence model
Step 6 of 6: Tetraacyldisaccharide 4'-kinase, gene lpxK (XOO2296), UniProt Q5H0H1, EC 2.7.1.130
  a lipid A disaccharide + ATP = a lipid IVA + ADP + H(+) [RHEA:67840]
  Evidence for the pathway: by sequence model

Pathway: lipid IV(A) biosynthesis (glycolipid biosynthesis) in Xanthomonas oryzae pv. oryzae (strain KACC10331 / KXO85).
